Left side:
- (2E)-geranyl diphosphate [geranyl diphosphate(3−)]: CHEBI:58057; formula C10H17O7P2, charge -3; SMILES CC(C)=CCC/C(C)=C/COP(=O)([O-])OP(=O)([O-])[O-]
Right side:
- (4E,6E)-allo-ocimene [(4E,6E)-2,6-dimethylocta-2,4,6-triene]: CHEBI:141222; formula C10H16, charge 0; SMILES C/C=C(C)/C=C/C=C(C)C
- diphosphate [diphosphate(3−)]: CHEBI:33019; formula HO7P2, charge -3; SMILES O=P([O-])([O-])OP(=O)([O-])O
Reaction SMILES (left to right): CC(C)=CCC/C(C)=C/COP(=O)([O-])OP(=O)([O-])[O-]>>C/C=C(C)/C=C/C=C(C)C.O=P([O-])([O-])OP(=O)([O-])O
Status: approved, chemically balanced.

Literature: PMID:27790999

These participants make up RHEA:73947: (2E)-geranyl diphosphate = (4E,6E)-allo-ocimene + diphosphate
